MNXR200199: reaction in the MetaNetX namespace

Reaction: NADH (MNXM10) + H(+) (MNXM1) + 4-hydroxypyridine (MNXM487393) + O2 (MNXM735438) = 3-hydroxy-4H-pyrid-4-one (MNXM722775) + NAD(+) (MNXM8) + H2O (WATER)
Mass and charge balanced.
EC numbers: 1.14.13

The same reaction in each source database:
- MetaCyc RXN-23664: 4-hydroxypyridine + dioxygen + NADH + H+ => pyridine-3,4-diol + NAD+ + H2O
